MNXR110520: reaction in the MetaNetX namespace

Reaction: coumermycin A1 (MNXM11161) = Coumermycin D (MNXM7202) + 2 Pyrrole-2-carbonyl-[pcp] (MNXM7724)
Not balanced or not checked.
Compounds:
- coumermycin A1 (MNXM11161; chebi:3907), C55H59N5O20, charge 0, SMILES CO[C@@H]1[C@@H](OC(=O)C2=CC=C(C)N2)[C@@H](O)[C@H](OC2=CC=C3C(O)=C(NC(=O)C4=C(C)C(C(=O)NC5=C(O)C6=C(OC5=O)C(C)=C(O[C@@H]5OC(C)(C)[C@H](OC)[C@@H](OC(=O)C7=CC=C(C)N7)[C@H]5O)C=C6)=CN4)C(=O)OC3=C2C)OC1(C)C
- Coumermycin D (MNXM7202; chebi:31434), C43H49N3O18, charge 0, SMILES CO[C@@H]1[C@@H](O)[C@@H](O)[C@H](OC2=CC=C3C(O)=C(NC(=O)C4=CNC(C(=O)NC5=C(O)C6=CC=C(O[C@@H]7OC(C)(C)[C@H](OC)[C@@H](O)[C@H]7O)C(C)=C6OC5=O)=C4C)C(=O)OC3=C2C)OC1(C)C
- Pyrrole-2-carbonyl-[pcp] (MNXM7724; keggC:C12483), C5H4NOS*, charge 0, SMILES [*]SC(=O)C1=CC=CN1

The same reaction in each source database:
- KEGG R06768: Coumermycin D + 2 Pyrrole-2-carbonyl-[pcp] <=> Coumermycin A1
